Cdc45:CDK:DDK:Mcm10:pre-replicative complex (Cdc45:CDK:DDK:Mcm10:pre-replicative complex [nucleoplasm])
Signalling relations curated in SPIKE. Organism: Homo sapiens.
Generated from Reactome Cdc45_CDK_DDK_Mcm10_pre_replicative_complex__nucleoplasm_1

- Complex with members: CDC45, CDK:DDK:Mcm10:pre-replicative complex